1810014B01Rik (MGI:MGI:1913513)
GO-CAM causal activity model. Organism: Mus musculus.

Annotated activities:
- 1810014B01Rik acts causally upstream of or within response to wounding [PMID 24917243]